acrylamide + H2O = acrylate + NH4(+)
Rhea reaction RHEA:34367

Left side:
- acrylamide: CHEBI:28619; formula C3H5NO, charge 0; SMILES C=CC(N)=O
- H2O [water]: CHEBI:15377; formula H2O, charge 0; SMILES O
Right side:
- acrylate: CHEBI:37080; formula C3H3O2, charge -1; SMILES C=CC(=O)[O-]
- NH4(+) [ammonium]: CHEBI:28938; formula H4N, charge 1; SMILES [NH4+]
Reaction SMILES (left to right): C=CC(N)=O.[H]O[H]>>C=CC(=O)[O-].[H][N+]([H])([H])[H]
Status: approved, chemically balanced.
Gene Ontology function: GO:0004040 amidase activity
Cross-references: MetaCyc R311-RXN; KEGG R05551
Specific form of: a monocarboxylic acid amide + H2O = a monocarboxylate + NH4(+) (RHEA:12020)

Enzymes curated in Swiss-Prot (3 proteins, 3 organisms):
- Geobacillus stearothermophilus (Bacillus stearothermophilus): Aliphatic amidase (Q9RQ17; physiological direction left-to-right; experimental; PMID:10689071)
- Parageobacillus thermoglucosidasius (Geobacillus thermoglucosidasius): amiE, Acrylamidase (B8XSK7; physiological direction left-to-right; experimental; PMID:22639115)
- Saccharolobus solfataricus (strain ATCC 35092 / DSM 1617 / JCM 11322 / P2) (Sulfolobus solfataricus): SSO2122, Amidase (P95896; physiological direction left-to-right; experimental; PMID:11453462)

Literature: PMID:11453462, PMID:11359566
